MNXR194989: chalcone synthase

Reaction: butanoyl-CoA + 3 malonyl-CoA = Unknown + 3 CO2 + 4 CoA
Not balanced or not checked.
EC numbers: 2.3.1.74 (chalcone synthase)

The same reaction in each source database:
- SABIO-RK 15565: 3 Malonyl-CoA + Butanoyl-CoA = Unknown + 4 Coenzyme A + 3 CO2
